dldh (ZFIN:ZDB-GENE-040120-4)
GO-CAM causal activity model. Organism: Danio rerio.

Annotated activities:
- dldh acts causally upstream of or within heart contraction [PMID 25697682]